Reaction: Benzoyl-Phe-Val-Arg + coumarin 120 = Benzoyl-Phe-Val-Arg-7-Amino-4-methylcoumarin + H2O
Not balanced or not checked.

The same reaction in each source database:
- SABIO-RK: H2O + Benzoyl-Phe-Val-Arg-7-Amino-4-methylcoumarin = NH2Mec + Benzoyl-Phe-Val-Arg

Names: cathepsin H
EC numbers: 3.4.22; 3.4.22.16 (cathepsin H)
Source identifiers: SABIO-RK 11785
MetaNetX MNXR130794
